Relations of Homo sapiens RIGI in Comparative Toxicogenomics Database, through Pathway Commons
This database curates links between chemicals and genes. Its gene-to-gene pairs are inferred by rule, often only because both genes are linked to the same chemical, so the cited papers may not show a direct effect.

RIGI controls expression of CXCL10 [PMID 27183587]; CXCL8 [PMID 27183587]; ICAM1 [PMID 27183587]; IL6 [PMID 27183587]; NFKBIA [PMID 27183587]; PTGS2 [PMID 27183587]; SELE [PMID 27183587]; VCAM1 [PMID 27183587].
RIGI has its expression controlled by IRF7 [PMID 31154625]; NOG [PMID 27188386].
RIGI is affected by (-)-epigallocatechin 3-gallate [PMID 22079256]; 15-deoxy-delta(12,14)-prostaglandin J2 [PMID 16303604]; 17beta-estradiol [PMID 19619570, 21185374]; 2,2',4,4'-Tetrabromodiphenyl ether [PMID 31675489]; 2,3,7,8-tetrachlorodibenzodioxine [PMID 19619570, 19770486, 19933214]; 2,4,6-tribromophenol [PMID 31675489]; 2,4-dibromophenyl 2,4,6-tribromophenyl ether [PMID 31675489]; 3,3',4,4',5-pentachlorobiphenyl [PMID 35618242]; 3,3',5,5'-tetrabromobisphenol A [PMID 31675489]; 6alpha-methylprednisolone [PMID 19192274]; Copper [PMID 30911355]; N(alpha)-methyl-L-tryptophan [PMID 31054353]; Nicotine [PMID 31154625]; S-(1,2-dichlorovinyl)-L-cysteine [PMID 35811015]; aflatoxin [PMID 34561900]; all-trans-retinoic acid [PMID 16140955, 20488242, 33167477]; alpha phellandrene [PMID 25075043]; aripiprazole [PMID 31476115]; azathioprine [PMID 19192274]; benzo[a]pyrene [PMID 30157460, 30453624, 32717239, 35870112]; benzo[e]pyrene [PMID 30157460]; bis(2-ethylhexyl) phthalate [PMID 31163220]; bisphenol A [PMID 31675489]; chelator [PMID 30911355]; copper(II) sulfate [PMID 19549813].
RIGI is affected by cyclosporin A [PMID 22147139]; diclofenac [PMID 19192274]; dicrotophos [PMID 28302478]; dorsomorphin [PMID 27188386]; doxorubicin [PMID 29803840]; ivermectin [PMID 32959892]; lipopolysaccharide [PMID 16303604, 24056979, 27183587, 28070326, 35811015]; methapyrilene [PMID 30157460]; methotrexate [PMID 19192274]; nickel atom [PMID 23195993, 24768652, 25583101]; ozone [PMID 31476115]; p-chloromercuribenzoic acid [PMID 26272509, 27188386]; paracetamol [PMID 21420995, 33387578]; piroxicam [PMID 19192274]; poly(I:C) [PMID 26418342, 27183587, 30341573, 31154625]; polymyxin B2 [PMID 27183587]; potassium chromate [PMID 22079256]; prednisolone [PMID 19192274]; quercetin [PMID 21632981]; sodium arsenite [PMID 22714537]; sodium aurothiomalate [PMID 19192274]; succimer [PMID 26378955]; sulforaphane [PMID 31838189]; sunitinib [PMID 31533062]; temozolomide [PMID 31758290].
RIGI is affected by thiophenes [PMID 16140955]; trichostatin A [PMID 24935251]; tris(2-butoxyethyl) phosphate [PMID 29024780]; valproic acid [PMID 23179753, 23527032, 24896083, 24935251, 25979313, 26272509 and 2 more].